MTTP (Microsomal triglyceride transfer protein large subunit, P55156), Bos taurus

Lipid metabolism enzyme curated in SwissLipids (SLP:000000409). Curated reactions: 3.

- 1,2-diacyl-sn-glycero-3-phosphoethanolamine => 1,2-diacyl-sn-glycero-3-phosphoethanolamine [RHEA:38896]
- 1 Cholesterol esters => 1 Cholesterol esters [RHEA:39008]
- 1 triacyl-sn-glycerol => 1 triacyl-sn-glycerol [RHEA:39012]